# PKB

Organism: Homo sapiens
Source: iPTMnet

Substrates (phosphorylation sites) (7):
- ACAP1 (ArfGAP with coiled-coil, ankyrin repeat and PH domains 1): S554 (UniProt); PMID 16256741
- CGAS (cyclic GMP-AMP synthase): S305 (UniProt); PMID 26440888
- KANK1 (KN motif and ankyrin repeat domains 1): S325 (UniProt); PMID 18458160
- PAK1 (p21 (RAC1) activated kinase 1): S21 (UniProt); PMID 14585966
- PDCD4 (programmed cell death 4): S457 (UniProt); S67 (UniProt); PMID 15144186, 16357133
- RALGAPA2 (Ral GTPase activating protein catalytic subunit alpha 2): S486 (UniProt); S696 (UniProt); T715 (UniProt); PMID 16490346
- RPS3 (ribosomal protein S3): T70 (UniProt); PMID 20605787
